Organism: Cyanophora paradoxa

Sub-pathway: 5-aminolevulinate from L-glutamyl-tRNA(Glu)
Step 1 of 2: Glutamyl-tRNA reductase, gene hemA, UniProt P48077, EC 1.2.1.70
  (S)-4-amino-5-oxopentanoate + tRNA(Glu) + NADP(+) = L-glutamyl-tRNA(Glu) + NADPH + H(+) [RHEA:12344]
  Location: Plastid, cyanelle
  Function: Catalyzes the NADPH-dependent reduction of glutamyl-tRNA(Glu) to glutamate 1-semialdehyde (GSA).
  Evidence for the pathway: by sequence model

Pathway: protoporphyrin-IX biosynthesis (porphyrin-containing compound metabolism) in Cyanophora paradoxa.
